Organism: Homo sapiens

Regulation collected from pathway and interaction resources:
AR (Androgen receptor) regulates transcription of [this gene product] [HTRIdb; PMID 20610535]
Binding partners, no direction known: CLIC1 [HPRD, Lit-BM-17; PMID 12681486]; ENO1 [Lit-BM-17, SPIKE; PMID 11134351, 23414517, 16713569]; ZBED1 [HuRI, SPIKE; PMID 16189514, 17145710]

Intercellular roles and location: intracellular

Target: TRAPPC2
Identifier: P0DI81
Protein name: Trafficking protein particle complex subunit 2